The Basigin (Basigin) Family (TC 8.A.23) (part 1 of 2)
======================================================

Transporter Classification Database family. Class 8: Accessory Factors Involved in Transport; subclass 8.A: Auxiliary transport proteins. Superfamily: Basigin-TREM2/PIGR Superfamily. 88 transport systems.

8.A.23.1.1  Extracellular chaperone protein precursor, Basigin (BSG; CD147). It interacts with MCT1, 3, 4, 6, 7, and 13 (TC# 2.A.1.13.1.1, 9, 6, 11, 15, and 17, respectively) (Ovens et al., 2010; Halestrap 2012; Higuchi 2024. Basigin may play a role in cancer progression (Kendrick et al. 2016). Silencing of CD147 inhibits hepatic stellate cell activation related to suppressing aerobic glycolysis via hedgehog signaling (Li et al. 2021). CD147 is an integral and potential molecule to abrogate hallmarks of cancer (Nyalali et al. 2023).
Example: Basigin precursor of Homo sapiens (P35613) [Animals]
Protein: BSG (P35613) - Basigin - Homo sapiens (Human) - 2 TMS - Cell membrane / Single-pass type I membrane protein
Structures: 3B5H, 3I84, 3I85, 3QQN, 3QR2, 4U0Q, 5X0T, 5XF0
OMIM: 109480, 111380
PMIDs: 1634773, 1783610, 7812975, 9767135, 12939332, 12975309, 15057824, 15489334, 15340161, 1846736, 12792908, 12754519, 17081983, 17081065, 17267690, 17287340, 19413330, 19159218, 19349973, 18430721, 19768682, 9130641

8.A.23.1.2  Extracellular chaperone protein precursor, Embigin. Interacts with MCT2 (2.A.1.13.5) (Ovens et al., 2010; Halestrap 2012). Embigin facilitates monocarboxylate transporter 1 localization to the plasma membrane and its transition to a decoupling state (Xu et al. 2022).
Example: Embigin of Homo sapiens (Q6PCB8) [Animals]
Protein: EMB (Q6PCB8) - Embigin - Homo sapiens (Human) - 1 TMS - Membrane / Single-pass type I membrane protein
PMIDs: 14702039, 15489334, 19349973
Pfam: PF07679

8.A.23.1.3  Potassium channel associated protein, contactin 2, CNTN2, of 1040 aas and possibly 2 TMSs, at the N- and C-termini. Mutations are associated with autosomal recessive cortical myoclonic tremors and epilepsy (Stogmann et al. 2013).
Example: CNTN2 of Homo sapiens [Animals]
Protein: CNTN2 (Q02246) - Contactin-2 - Homo sapiens (Human) - 1 TMS - Cell membrane / Lipid-anchor
Structures: 2OM5

8.A.23.1.4  Canalicular bile acid transporter (C-BAT) ecto-ATPase (GP110) Mammalian liver C-BAT (GP110) of Rattus norvegicus
Protein: Ceacam1 (P16573) - Cell adhesion molecule CEACAM1 - Rattus norvegicus (Rat) - 1 TMS - Cell membrane / Single-pass type I membrane protein
PMIDs: 2527235, 8504806, 1637321, 8240240, 15489334, 2141577, 8513803, 8420979, 8380406, 1831973
Pfam: PF00047, PF07686

8.A.23.1.5  Hepatocyte cell adhesion molecule (CAM) precursor of 416 aas. Important for interactions, trafficking and function of ClC2 (CLC-2) in several tissues including the nervious system where it influences human leukodystrophies (Capdevila-Nortes et al. 2015).
Example: CAM of Homo sapiens [Animals]
Protein: HEPACAM (Q14CZ8) - Hepatic and glial cell adhesion molecule - Homo sapiens (Human) - 1 TMS - Cytoplasm

8.A.23.1.6  Fibroblast growth factor receptor-like protein, FGFRL1, of 504 aas and 2 TMSs, one N-terminal and one C-terminal. It is capable of inducing syncytium formation (Steinberg et al. 2010).
Example: FGFRL-1 of Homo sapiens
Protein: FGFRL1 (Q8N441) - Fibroblast growth factor receptor-like 1 - Homo sapiens (Human) - 2 TMS - Membrane / Single-pass type I membrane protein

8.A.23.1.7  Fibroblast growth factor receptor 1, FGFR1, of822 aas and 2 TMSs, one N-terminal and one central. FGFR1 is a tyrosine-protein kinase that acts as cell-surface receptor for fibroblast growth factors and plays an essential role in the regulation of embryonic development, cell proliferation, differentiation and migration. Required for normal mesoderm patterning and correct axial organization during embryonic development, normal skeletogenesis and normal development of the gonadotropin-releasing hormone (GnRH) neuronal system (Haenzi and Moon 2017).
Example: FGFR1 of Homo sapiens
Protein: FGFR1 (P11362) - Fibroblast growth factor receptor 1 - Homo sapiens (Human) - 2 TMS - Cell membrane / Single-pass type I membrane protein
Structures: 1AGW, 1CVS, 1EVT, 1FGI, 1FGK, 1FQ9, 1XR0, 2CR3, 2FGI, 3C4F, 3DPK, 3GQI, 3GQL, 3JS2, 3KRJ, 3KRL, 3KXX, 3KY2, 3RHX, 3TT0, 4F63, 4F64, 4F65, 4NK9, 4NKA, 4NKS, 4RWI, 4RWJ, 4RWK, 4RWL, 4UWB, 4UWC, 4UWY, 4WUN, 4ZSA, 5A46, 5A4C, 5AM6, 5AM7, 5B7V, 5EW8, 5FLF, 5O49, 5O4A, 5UQ0, 5UR1, 5VND, 5W21, 5W59, 5Z0S, 5ZV2, 6C18, 6C19, 6C1B, 6C1C, 6C1O, 6ITJ, 6MZQ, 6MZW, 6NVL, 6P68, 6P69

8.A.23.1.8  Neuroplastin NptN of 398 aas (Beesley et al. 2014). Important for targetting of certain transporters such as Xkr8 to the plasma membrane with which it, with basigin, forms a physical complex (Suzuki et al. 2016). Neuroplastin expression is essential for hearing and hair cell PMCA (TC# 3.A.3.2.40) expression (Lin et al. 2021). Mice lacking expression of neuroplastin (Np), a type-1 transmembrane glycoprotein, display deafness, multiple cognitive deficiencies, and reduced expression of plasma membrane calcium (Ca2+) ATPases (PMCAs) in cochlear hair cells and brain neurons (Liang et al. 2024).
Example: NptN of Homo sapiens
Protein: NPTN (Q9Y639) - Neuroplastin - Homo sapiens (Human) - 1 TMS - Cell membrane / Single-pass type I membrane protein
Structures: 6A69

8.A.23.1.9  Fibroblast growth factor receptor 4, FGFR4, of 802 aas and 2 - 4 TMSs. Serves as the receptor for FGF23 for the activation of TRP6 (TC# 1.A.4.1.5). Binding activates the TRP6 channel for inorganic cation (including Ca2+) transport (Smith et al. 2017). It also regulates Na+:phosphate co-transport together with α-Klotho (see paragraph 2 in the family description of TC# 1.A.108; Hu et al. 2018).
Example: FGFR4 of Homo sapiens
Protein: FGFR4 (P22455) - Fibroblast growth factor receptor 4 - Homo sapiens (Human) - 2 TMS - Cytoplasm
Structures: 4QQ5, 4QQC, 4QQJ, 4QQT, 4QRC, 4R6V, 4TYE, 4TYG, 4TYI, 4TYJ, 4UXQ, 4XCU, 5JKG, 5NUD, 5NWZ, 5XFF, 5XFJ, 6IUO, 6IUP, 6J6Y, 6JPE, 6JPJ, 6NVG, 6NVH, 6NVI, 6NVJ, 6NVK, 6V9C

8.A.23.1.10  Activated leukocyte cell adhesion molecule, ALCAM or CD166 antigen, of 583 aas and 2 TMSs, N- and C-terminal. It is expressed on and in the cell membranes of various cells. In the spinal cord dorsal horn (DH), the first gate for the sensory and pain transmission to the brain, ALCAM plays modulatory roles in the excitatory synaptic transmission and plasticity in the (rat) spinal DH (Park et al. 2017).
Example: ALCAM of Homo sapiens
Protein: ALCAM (Q13740) - CD166 antigen - Homo sapiens (Human) - 2 TMS - Secreted
Structures: 5A2F

8.A.23.1.11  Interleukin 1 receptor of 569 aas and 2 TMSs, N-terminal and near the middle of the protein. It is the receptor for IL1A, IL1B and IL1RN. After binding to interleukin-1, it associates with the coreceptor IL1RAP to form the high affinity interleukin-1 receptor complex which mediates interleukin-1-dependent activation of NF-kappa-B, MAPK and other pathways. Signaling involves the recruitment of adapter molecules such as TOLLIP, MYD88, and IRAK1 or IRAK2 via the respective TIR domains of the receptor/coreceptor subunits. It binds ligands with comparable affinity, and binding of antagonist IL1RN prevents association with IL1RAP to form a signaling complex (Slack et al. 2000).
Example: IL-1R of Homo sapiens
Protein: IL1R1 (P14778) - Interleukin-1 receptor type 1 - Homo sapiens (Human) - 2 TMS - Membrane / Single-pass type I membrane protein
Structures: 1G0Y, 1IRA, 1ITB, 4DEP, 4GAF

8.A.23.1.12  cSrc tyr kinase of 536 aas; regulates the Na+,K+-ATPase and connexin 43, probably by direct phosphorylation (Giepmans 2006).
Example: cSrc of Homo sapiens
Protein: SRC (P12931) - Proto-oncogene tyrosine-protein kinase Src - Homo sapiens (Human) - 1 TMS - Cell membrane
Structures: 1A07, 1A08, 1A09, 1A1A, 1A1B, 1A1C, 1A1E, 1FMK, 1HCS, 1HCT, 1KSW, 1O41, 1O42, 1O43, 1O44, 1O45, 1O46, 1O47, 1O48, 1O49, 1O4A, 1O4B, 1O4C, 1O4D, 1O4E, 1O4F, 1O4G, 1O4H, 1O4I, 1O4J, 1O4K, 1O4L, 1O4M, 1O4N, 1O4O, 1O4P, 1O4Q, 1O4R, 1SHD, 1Y57, 1YI6, 1YOJ, 1YOL, 1YOM, 2BDF, 2BDJ, 2H8H, 2SRC, 3VRO, 3ZMP, 3ZMQ, 4F59, 4F5A, 4F5B, 4HXJ, 4K11, 4MXO, 4MXX, 4MXY, 4MXZ, 6ATE, 6C4S, 6E6E

8.A.23.1.13  Epidermal growth factor receptor (EGFR) of 1426 aas and 2 or more TMSs. Binds to four ligands: Spitz, Gurken, Vein and Argos, transducing signals through the ras-raf-MAPK pathway. Involved in a myriad of developmental decisions (Geiger et al. 2011).
Example: EGFR of Drosophila melanogaster (Fruit fly)
Protein: Egfr (P04412) - Epidermal growth factor receptor - Drosophila melanogaster (Fruit fly) - 4 TMS - Membrane / Single-pass type I membrane protein
Structures: 3I2T, 3LTF, 3LTG

8.A.23.1.14  Coxsackievirus and adenovirus receptor, CAR, of 365 aas and 2 TMSs near the N- and C-termini. It is a component of the epithelial apical junction complex that may function as a homophilic cell adhesion molecule and is essential for tight junction integrity. It is also involved in transepithelial migration of leukocytes through adhesive interactions with JAML, a transmembrane protein of the plasma membrane of leukocytes (Cohen et al. 2001). It's subcellular distribution has been studied (Ifie et al. 2018). The CAR in zebrafish (Q90Y50) has been discussed (Rathjen 2020).
Example: CAR of Homo sapiens
Protein: CXADR (P78310) - Coxsackievirus and adenovirus receptor - Homo sapiens (Human) - 1 TMS - Secreted
Structures: 1EAJ, 1F5W, 1JEW, 1KAC, 1P69, 1P6A, 1RSF, 2J12, 2J1K, 2NPL, 2W9L, 2WBW, 3J6L, 3J6M, 3J6N, 3J6O

8.A.23.1.15  Ephrin type-B receptor 4 (EPHB4; EC:2.7.10.1). Alternative name(s): Hepatoma transmembrane kinase; Tyrosine-protein kinase, TYRO11. It is a receptor tyrosine kinase which binds promiscuously transmembrane ephrin-B family ligands residing on adjacent cells, leading to contact-dependent bidirectional signaling into neighboring cells. It plays a role in postnatal blood vessel remodeling, morphogenesis and permeability (Erber et al. 2006; Martin-Almedina et al. 2016).
Example: EPHB4 of Homo sapiens
Protein: EPHB4 (P54760) - Ephrin type-B receptor 4 - Homo sapiens (Human) - 2 TMS - Cell membrane / Single-pass type I membrane protein
Structures: 2BBA, 2E7H, 2HLE, 2QKQ, 2VWU, 2VWV, 2VWW, 2VWX, 2VWY, 2VWZ, 2VX0, 2VX1, 2X9F, 2XVD, 2YN8, 3ZEW, 4AW5, 4BB4, 6FNI, 6FNJ, 6FNK, 6FNL, 6FNM

8.A.23.1.16  Angiopoietin-1 receptor of 1072 aas, Tek, a tyrosyl protein kinase (Ward and Dumont 2002).
Example: Tek of Mus musculus [Animals]
Protein: Tek (Q80YS4) - Angiopoietin-1 receptor - Mus musculus (Mouse) - 2 TMS

8.A.23.1.17  Receptor tyrosyl protein kinase, ErbB4 (ErbB-4). Plays an essential role as cell surface receptor for neuregulins and EGF family members and regulates development of the heart, the central nervous system and the mammary gland, gene transcription, cell proliferation, differentiation, migration and apoptosis (Deng et al. 2013).
Example: ErbB4 of Homo sapiens
Protein: ERBB4 (Q15303) - Receptor tyrosine-protein kinase erbB-4 - Homo sapiens (Human) - 2 TMS - Nucleus
Structures: 2AHX, 2L2T, 2LCX, 2R4B, 3BBT, 3BBW, 3BCE, 3U2P, 3U7U, 3U9U

8.A.23.1.18  Tex14 of 1497 aas and 1 or 2 TMSs. Required both for the formation of intercellular bridges during meiosis and for kinetochore-microtubule attachment during mitosis. Intercellular bridges, called 'ring canals', probably result from nurse cell fusion with the developing oocyte. They are evolutionarily conserved structures that connect differentiating germ cells and are required for spermatogenesis, oogenesis and male fertility. They act by promoting the conversion of midbodies into intercellular bridges via its interaction with CEP55. Interaction with CEP55 inhibits the interaction between CEP55 and PDCD6IP/ALIX and TSG101, blocking cell abscission and leading to transformation of midbodies into intercellular bridges. In spite of its PK domain, it has no protein kinase activity in vitro (Lei and Spradling 2016).
Example: Tex14 of Homo sapiens
Protein: TEX14 (Q8IWB6) - Inactive serine/threonine-protein kinase TEX14 - Homo sapiens (Human) - 2 TMS - Cytoplasm
Structures: 3WUT, 3WUU

8.A.23.1.19  The Advanced glycosylation end product-specific receptor of 404 aas and 2 TMSs, N- and C-terminal, AGER or RAGE. It is the receptor for amyloid beta peptide, and it contributes to the translocation of amyloid-beta peptide (ABPP) across the cell membrane from the extracellular to the intracellular space in cortical neurons. ABPP-initiated RAGE signaling, especially stimulation of p38 mitogen-activated protein kinase (MAPK), has the capacity to drive a transport system delivering ABPP as a complex with RAGE to the intraneuronal space. RAGE also has a number of other functions (Fang et al. 2010;.Jin et al. 2011). It's structure is known to 1.5 Å resolution (Park et al. 2010; Xue et al. 2011). RAGE is a transmembrane receptor of the immunoglobulin family that can bind various endogenous and exogenous ligands, initiating the inflammatory downstream signaling pathways, including inflammaging (Dascalu et al. 2024).
Example: RAGE of Homo sapiens [;]
Substrates: peptide
Protein: AGER (Q15109) - Advanced glycation end product-specific receptor - Homo sapiens (Human) - 1 TMS - Cell membrane / Single-pass type I membrane protein
Structures: 2E5E, 2ENS, 2L7U, 2LE9, 2LMB, 2M1K, 2MJW, 2MOV, 3CJJ, 3O3U, 4LP4, 4LP5, 4OF5, 4OFV, 4OI7, 4OI8, 4P2Y, 4XYN, 4YBH, 5D7F

8.A.23.1.20  Polymeric immunoglobulin receptor-like protein, pIgR, of 562 aas and 2 TMSs, one N-terminal and one near the C-terminus of the protein. It is the receptor for white spot syndrome virus (WSSV) infection (Niu et al. 2019).
Example: pIgR of Penaeus japonicus (Kuruma prawn) (Marsupenaeus japonicus)
Protein: AZB50151.1 - polymeric immunoglobulin receptor-like protein - Penaeus japonicus - 1 TMS

8.A.23.1.21  Polymeric Ig-like receptor of 345 aas and 2 TMSs, pIgR, also called Cell adhesion molecule 4 isoform X2.
Example: pIgR of Homo sapiens
Protein: XP_005258677.1 - cell adhesion molecule 4 isoform X2 - Homo sapiens - 1 TMS

8.A.23.1.22  Polymeric Ig-like receptor family protein, pIgR, of 774 aas and 1 TMS, near the C-terminus.
Example: pIgR of Drosophila melanogaster (Fruit fly)
Protein: C0PTV7 - RT01359p - Drosophila melanogaster (Fruit fly) - 1 TMS

8.A.23.1.23  Poliovirus receptor-related protein 3-like isoform X, PVRL3, of 366 aas and 1 N-terminal TMS
Example: PVRL3 of Lipotes vexillifer (Yangtze river dolphin)
Protein: XP_007467295.1 - PREDICTED: poliovirus receptor-related protein 3-like isoform X3 - Lipotes vexillifer - 1 TMS

8.A.23.1.24  Uncharacterized protein of 323 aas and 2 TMSs, N- and C-terminal.
Example: UP of Strongylocentrotus purpuratus
Protein: XP_011679692.1 - PREDICTED: uncharacterized protein LOC105445625 - Strongylocentrotus purpuratus - 1 TMS

8.A.23.1.25  T-cell surface antigen CD2 of 351 aas. CD2 interacts with lymphocyte function-associated antigen CD58 (LFA-3) and CD48/BCM1 to mediate adhesion between T-cells and other cell types. CD2 is implicated in the triggering of T-cells, and the cytoplasmic domain is implicated in the signaling function.
Example: CD2 of Homo sapiens
Protein: ywjG (P06629) - Uncharacterized protein YwjG - Bacillus subtilis (strain 168)

8.A.23.1.26  Carcinoembryonic antigen-related cell adhesion molecule 1-like protein of 663 aas and 1 TMS. This protein appears to be related to members of family 8.A.128, and these two families may comprise a superfamily.
Example: Adhesin of Xenopus laevis
Protein: XP_018080333.1 - PREDICTED: carcinoembryonic antigen-related cell adhesion molecule 1-like - Xenopus laevis - 1 TMS

8.A.23.1.27  TGF-β (Tkv) receptor protein kinase of 575 aas and 1 TMS (Bartoszewski et al. 2004).
Example: Tkv receptor of Drosophila melanogaster (Fruit fly)
Protein: tkv (Q9VMT1) - Receptor protein serine/threonine kinase - Drosophila melanogaster (Fruit fly) - 2 TMS

8.A.23.1.28  Neural cell adhesion molecule 2-like protein of 567 aas and 2 TMSs, N- and C-terminal.
Example: Adhesion protein of Astatotilapia calliptera (eastern happy)
Protein: XP_026012714.1 - neural cell adhesion molecule 2-like - Astatotilapia calliptera - 1 TMS

8.A.23.1.29  Receptor tyrosine kinase which plays a central role in the formation and the maintenance of the neuromuscular junction (NMJ), the synapse between the motor neuron and the skeletal muscle (Tan-Sindhunata et al. 2015). Recruitment of AGRIN by LRP4 to the MUSK signaling complex induces phosphorylation and activation of MUSK, the kinase of the complex (Koppel et al. 2019).
Example: MUSK of Homo sapiens
Protein: MUSK (O15146) - Muscle, skeletal receptor tyrosine-protein kinase - Homo sapiens (Human) - 2 TMS - Cell junction / Single-pass type I membrane protein

8.A.23.1.30  Insulin receptor-like tyrosine kinase, DAF2, of 1846 aas and 3 putative TMSs, one near the N-terminus, and two in the C-terminal part ofthe protein. It regulates metabolism, controls longevity and prevents developmental arrest at the dauer stage (Fierro-González et al. 2011; Tiku et al. 2017; Chen et al. 2013). The nematode insulin receptor (IR), DAF-2B, modulates insulin signaling by sequestration of insulin peptides (Martinez et al. 2020).
Example: DAF2 of Caenorhabditis elegans
Protein: daf-2 (Q968Y9) - Insulin-like receptor - Caenorhabditis elegans - 3 TMS - Membrane / Single-pass type I membrane protein

8.A.23.1.31  Hemicentin-1-like protein of 321 aas and 0 - 4 TMSs.
Example: Him1 of Penaeus vannamei
Protein: ROT82518.1 - putative hemicentin-1-like - Penaeus vannamei - 1 TMS

8.A.23.1.32  Self-ligand receptor of the signaling lymphocytic activation molecule (SLAM) family-6, SlamF6, of 351 aas and possibly 3 TMSs, two near the N-terminus, and one near the C-terminus (Togni et al. 2004). SLAM receptors, triggered by homo- or heterotypic cell-cell interactions, modulate the activation and differentiation of a wide variety of immune cells and thus are involved in the regulation and interconnection of both innate and adaptive immune responses (Griewank et al. 2007).
Example: SlamF6 of Mus musculus (Mouse)
Protein: Slamf6 (Q9ET39) - SLAM family member 6 - Mus musculus (Mouse) - 1 TMS - Cell membrane / Single-pass type I membrane protein

8.A.23.1.33  Nephrin, NPHS1 of 1241 aas and two TMSs, one at the N-terminus, and one near the C-terminus of the protein. Nephrin forms a complex with podocin (TC# 3.A.16.1.1), CD2AP (8.A.34.1.5) and TRPC6 (1.A.4.1.5) to form a macromolecular assembly that constitutes the slit-diaphragm in podocytes, a tight juntion-like complex (Mulukala et al. 2020).
Example: Nephin of Homo sapiens
Protein: NPHS1 (O60500) - Nephrin - Homo sapiens (Human) - 1 TMS - Cell membrane / Single-pass type I membrane protein
Structures: 4ZRT

8.A.23.1.34  Signal-regulatory protein beta-1, SIRPbeta (SIRPβ) of 398 aas and 2 TMSs, N- and C-terminal. It is an immunoglobulin-like cell surface receptor involved in the negative regulation of receptor tyrosine kinase-coupled signaling processes, and it participates in the recruitment of tyrosine kinase SYK. It triggers activation of myeloid cells when associated with TYROBP (Dietrich et al. 2000). Positive regulation of phagocytosis by SIRPbeta has been demonstrated as part of its signaling mechanism in macrophages (Hayashi et al. 2004).
Example: SIRPβ of Homo sapiens
Protein: SIRPB1 (O00241) - Signal-regulatory protein beta-1 - Homo sapiens (Human) - 2 TMS - Cell membrane / Single-pass type I membrane protein
Structures: 2D9C, 2JJU

8.A.23.1.35  Serine/threonine-protein kinase LMTK1 (AATK) of 1374 aas and one N-terminal TMS. It plays a role in axon outgrowth and spine formation (Wei et al. 2020).
Example: LMTK1 of Homo sapiens
Protein: AATK (Q6ZMQ8) - Serine/threonine-protein kinase LMTK1 - Homo sapiens (Human) - 1 TMS - Membrane / Single-pass type I membrane protein

8.A.23.1.36  CD48 antigen (BCM1; BLAST1; Sgp-60; MEM102; SLAM family member 2, SLAMF2) of 243 aas with 2 TMSs, N- and C-terminal. It is a ligand for CD2, and may facilitate interaction between activated lymphocytes. It is probably involved in regulating T-cell activation (González-Cabrero et al. 1999).
Example: BCM1 of Homo sapiens
Protein: CD48 (P09326) - CD48 antigen - Homo sapiens (Human) - 2 TMS - Cell membrane / Lipid-anchor

8.A.23.1.37  Platelet-derived growth factor receptor beta, PDGFRB, a tyrosine-protein kinase that acts as a cell-surface receptor for homodimeric PDGFB and PDGFD and for heterodimers formed by PDGFA and PDGFB (Kelly et al. 1991), and plays an essential role in the regulation of embryonic development, cell proliferation, survival, Ca2+ transport, differentiation, chemotaxis and migration (Kazlauskas et al. 1991; Vanlandewijck et al. 2015). It has been associated with Primary Familial Brain Calcification (PFBC) (Monfrini et al. 2023).
Example: PDGFRB of Homo sapiens
Substrates: protein
Protein: PDGFRB (P09619) - Platelet-derived growth factor receptor beta - Homo sapiens (Human) - 3 TMS - Cell membrane / Single-pass type I membrane protein

8.A.23.1.38  BDNF/NT-3 growth factors receptor, ofNKRK2 or TrkB, of 822 aas and 1 N-terminal TMS. It is a receptor tyrosine kinase involved in the development and the maturation of the central and the peripheral nervous systems through regulation of neuron survival, proliferation, migration, differentiation, and synapse formation and plasticity. It is a receptor for BDNF/brain-derived neurotrophic factor and NTF4/neurotrophin-4. Alternatively, it can bind NTF3/neurotrophin-3 which is less efficient in activating the receptor but regulates neuron survival through NTRK2 (Haniu et al. 1995, Yeo et al. 2004). Upon ligand-binding, it undergoes homodimerization, autophosphorylation and activation (Yeo et al. 2004).
Example: TrkB of Homo sapiens
Protein: NTRK2 (Q16620) - BDNF/NT-3 growth factors receptor - Homo sapiens (Human) - 1 TMS - Cell membrane / Single-pass type I membrane protein

8.A.23.1.39  Receptor tyrosine-protein kinase ErbB-2/ErbB-3. ErbB-2 is also called ERBB2, HER2, MLN19, NEU and NGL. It is of 1255 aas and possibly 2 TMSs, one at the N-terminus, and one large hydrophobic peak in the C-terminal half of the protein. ErbB-3 is also called HER3 and is of 1342 aas with at least one TMS near residue 650, but maybe also an N-terminal TMS. These two proteins form a complex with SorLA (TC# 9.B.87.1.17) (Al-Akhrass et al. 2021). They are parts of several cell surface receptor complexes that apparently need a coreceptor for ligand binding. They are essential components of a neuregulin-receptor complex (Ieguchi et al. 2010). Expression profiling has identified TRPM7 and HER2 as potential targets for the combined treatment of cancer cells (Egawa et al. 2024). Other protein constituents of this ErbB2 signalling complex may include PMCA2 or ATP2B2 (TC# 3.a.3.2.40), Ezrin (TC# 8.A.25.1.1), Erbin (LAP2; Q96RT1; 1412 aas) and NHERF1 or NHE-RF1 (SLC9A3R1), TC# 8.A.24.1.1).
Example: ErbB2 signalling complex including HER2/HER3 of Homo sapiens
Proteins: ERBB2 (P04626) - Receptor tyrosine-protein kinase erbB-2 - Homo sapiens (Human) - 3 TMS - Cytoplasm; ERBB3 (P21860) - Receptor tyrosine-protein kinase erbB-3 - Homo sapiens (Human) - 1 TMS

8.A.23.1.40  Bone morphogenetic protein receptor type-1B, BMPR-1B or FecB, of 502 aas and one large peak of hydrophobicity at ~residue 140, as well as four smaller peaks of hydrophobicity nearer the C-terminus of the protein that could be TMSs (Lv et al. 2022).
Example: fecB of Ovis aries (sheep)
Substrates: protein
Protein: NP_001009431.1 - bone morphogenetic protein receptor type-1B - Ovis aries - 2 TMS

8.A.23.1.41  Macrophage colony-stimulating factor 1 receptor, CSF1R or FMS of 972 aas and 2 or 3 TMSs, one at the N-terminus, one large peak of hydrophobicity at ~ residue 520, and a much smaller peak at residue 650. It is a tyrosine-protein kinase that acts as a cell-surface receptor for CSF1 and IL34 and plays an essential role in the regulation of survival, proliferation and differentiation of hematopoietic precursor cells, especially mononuclear phagocytes, such as macrophages and monocytes. It promotes the release of proinflammatory chemokines in response to IL34 and CSF1, and thereby plays an important role in innate immunity and in inflammatory processes. It regulates bone resorption and is required for normal bone and tooth development. It is also required for normal male and female fertility, and for normal development of milk ducts. It promotes cancer cell invasion and activates several signaling pathways in response to ligand binding, including the ERK1/2 and the JNK pathways (Wei et al. 2010, Guo et al. 2019). High expression of CSF-1R predicts poor prognosis in colon adenocarcinoma (Wang et al. 2022).
Example: CSF1R of Homo sapiens
Protein: CSF1R (P07333) - Macrophage colony-stimulating factor 1 receptor - Homo sapiens (Human) - 2 TMS - Cell membrane / Single-pass type I membrane protein

8.A.23.1.42  Dual leucine zipper kinase, Dlk, or mitogen-activated protein kinase kinase kinase 12, MAP3K12, of 859 aas and possibly two adjacent TMSs. It is part of a non-canonical MAPK signaling pathway (Huang et al. 2017).
Example: DLK of Homo sapiens
Substrates: protein
Protein: MAP3K12 (Q12852) - Mitogen-activated protein kinase kinase kinase 12 - Homo sapiens (Human) - 2 TMS - Cytoplasm